Organism: Mus musculus
Source: PhosphoSitePlus regulatory sites

Modified sites with a known effect (3):
- K178 sumoylation: ITAETCAkLEPEDAE | process: transcription, inhibited | PMID 19186166
- K315 sumoylation: LKALVLFkPETRGLK | domain Hormone_recep | process: transcription, inhibited | PMID 19186166
- K322 sumoylation: KPETRGLkDPEHVEA | domain Hormone_recep | process: transcription, inhibited | PMID 19186166

Protein: Nr2e3 (nuclear receptor subfamily 2, group E, member 3)
Protein type: Nuclear receptor
UniProt: Q9QXZ7
